Automatic matches of the figure's words to Homo sapiens gene names (unchecked): PARP1, METTL3, TBP, NFIC, LPAR5, IGF2BP3, CTCF, KHSRP, XRN2, SOX2, PSMD9, MTOR, SETD1A, SLC7A5, IGF2BP2

Caption: The newly elucidated regulatory mechanisms relevant to RNA m6A modification (created in Figdraw). As shown, the novel m6A-associated mechanisms in radiobiology involve the chromatin remolding of m6A regulatory enzymes and the function of m6A-modified enhancer RNAs (eRNAs). A. Irradiation causes disassociation of poly(ADP-ribose) polymerase 1 (PARP1) from the promoter of METTL3 and impairs the accessibility of the transcription factors nuclear factor I-C (NFIC) and TATA binding protein (TBP) to the promoter region. Subsequently, chromatin condensation and repressed transcription of METTL3 occur. Decreased expression of METTL3 abates the m6A levels of its target genes, such as Lysophosphatidic Acid Receptor 5 (LPAR5), whose degradation is consequently accelerated after radiation. B. Top, in nasopharyngeal carcinoma (NPC), METTL3 methylates the super enhancer (SE) RNA lncRNA succinate-CoA ligase GDP-forming beta subunit-antisense 1 (SUCLG2-AS1), located in the SE region of sex-determining region Y-box 2 (SOX2). The stability of SUCLG2-AS1 is enhanced by the recognition of the reader protein insulin-like growth factor 2 mRNA-binding protein 3 (IGF2BP3), and the expression is elevated in an m6A-dependent fashion, thereby facilitating the formation of a complex comprising CCCTC binding factor (CTCF), SUCLG2-AS1, SOX2 promoter, and the SE region through a long chromatin loop; increasing SOX2 expression; and conferring radioresistance to NPC cells. Bottom, the bone-specific enhancer RNA MLXIPe, with an m6A site, along with the mRNA of its target gene PSMD9, with m6Am site on the 5′-UTR, is recognized by, and interacts with, RNA-binding protein KH-type splicing regulator protein (KHSRP). The interaction protects against PSMD9 mRNA degradation by 5′-3′ exoribonuclease 2 (XRN2). Thus, the m6A-methylated eRNA MLXIPe facilitates radioresistance in metastatic prostate cancer (mPa). C. In lung cancer, the reader protein IGF2BP2 is upregulated and augments radioresistance. Mechanistically, the m6A-modified mRNA of solute carrier family 7 member 5 or LAT1 (SLC7A5), encoding a sodium-independent transporter of large neutral amino acids across the cell membrane, is stabilized by IGF2BP2, which is elevated in lung cancer. The upregulation of SLC7A5 promotes the transport of Met, the substrate for SAM synthesis, into cells. Increased intracellular SAM further serves as a substrate for the histone lysine methyltransferase SETD1A, thus leading to formation of trimethylated lysine 4 of histone H3 (H3K4me3) at the promoter region of the IGF2BP2 gene, and enhancing IGF2BP2 transcription through formation of a positive feedback loop between IGF2BP2 and SLC7A5. Consequently, IGF2BP2 enhances lung cancer radioresistance via the AKT/mTOR pathway
Paper: The interplay between RNA m6A modification and radiation biology of cancerous and non-cancerous tissues: a narrative review. Yajia Cheng, et al. Cancer Biol Med. 2024 Dec 15;21(12). PMC11745087, F3
Pathway figure: Newly elucidated regulatory mechanisms relevant to RNA m6A modification (created in Figdraw)
